L-lysine biosynthesis via DAP pathway in Rhizobium meliloti (strain 1021) (Ensifer meliloti) (Sinorhizobium meliloti)

Class: Amino-acid biosynthesis

Sub-pathway: (S)-tetrahydrodipicolinate from L-aspartate
Step 3 of 4: 4-hydroxy-tetrahydrodipicolinate synthase, gene dapA (R01059), UniProt Q92R55, EC 4.3.3.7
  L-aspartate 4-semialdehyde + pyruvate = (2S,4S)-4-hydroxy-2,3,4,5-tetrahydrodipicolinate + H2O + H(+) [RHEA:34171]
  Location: Cytoplasm
  Function: Catalyzes the condensation of (S)-aspartate-beta-semialdehyde [(S)-ASA] and pyruvate to 4-hydroxy-tetrahydrodipicolinate (HTPA).
  Evidence for the pathway: by sequence model
Step 4 of 4: 4-hydroxy-tetrahydrodipicolinate reductase, gene dapB (R00161), UniProt P58326, EC 1.17.1.8
  (S)-2,3,4,5-tetrahydrodipicolinate + NAD(+) + H2O = (2S,4S)-4-hydroxy-2,3,4,5-tetrahydrodipicolinate + NADH + H(+) [RHEA:35323]
  (S)-2,3,4,5-tetrahydrodipicolinate + NADP(+) + H2O = (2S,4S)-4-hydroxy-2,3,4,5-tetrahydrodipicolinate + NADPH + H(+) [RHEA:35331]
  Location: Cytoplasm
  Evidence for the pathway: by sequence model

Sub-pathway: LL-2,6-diaminopimelate from (S)-tetrahydrodipicolinate (succinylase route)
Step 1 of 3: 2,3,4,5-tetrahydropyridine-2,6-dicarboxylate N-succinyltransferase, gene dapD (R00433), UniProt Q92SG5, EC 2.3.1.117
  (S)-2,3,4,5-tetrahydrodipicolinate + succinyl-CoA + H2O = (S)-2-succinylamino-6-oxoheptanedioate + CoA [RHEA:17325]
  Location: Cytoplasm
  Evidence for the pathway: by sequence model
Step 3 of 3: Succinyl-diaminopimelate desuccinylase, gene dapE (R00425), UniProt Q92SH1, EC 3.5.1.18
  N-succinyl-(2S,6S)-2,6-diaminopimelate + H2O = (2S,6S)-2,6-diaminopimelate + succinate [RHEA:22608]
  Cofactors: Zn(2+), Co(2+)
  Evidence for the pathway: by sequence model

Sub-pathway: DL-2,6-diaminopimelate from LL-2,6-diaminopimelate
Step 1 of 1: Diaminopimelate epimerase, gene dapF (R03239), UniProt Q92L46, EC 5.1.1.7
  (2S,6S)-2,6-diaminopimelate = meso-2,6-diaminopimelate [RHEA:15393]
  Location: Cytoplasm
  Function: Catalyzes the stereoinversion of LL-2,6-diaminopimelate (L,L-DAP) to meso-diaminopimelate (meso-DAP), a precursor of L-lysine and an essential component of the bacterial peptidoglycan.
  Evidence for the pathway: by sequence model
